queuosine(34) in tRNA(Tyr) + UDP-alpha-D-galactose = O-5''-beta-D-galactosylqueuosine(34) in tRNA(Tyr) + UDP + H(+)
Rhea reaction RHEA:78231

Left side:
- queuosine(34) in tRNA(Tyr): GENERIC:19044; reactive part queuosine 5'-phosphate residue (CHEBI:194431, position 34)
- UDP-alpha-D-galactose [UDP-α-D-galactose(2−)]: CHEBI:66914; formula C15H22N2O17P2, charge -2; SMILES O=c1ccn([C@@H]2O[C@H](COP(=O)([O-])OP(=O)([O-])O[C@H]3O[C@H](CO)[C@H](O)[C@H](O)[C@H]3O)[C@@H](O)[C@H]2O)c(=O)[nH]1
Right side:
- O-5''-beta-D-galactosylqueuosine(34) in tRNA(Tyr): GENERIC:19043; reactive part beta-D-galactosyl-5''-O-queuosine 5'-phosphate residue (CHEBI:228254, position 34)
- UDP [UDP(3−)]: CHEBI:58223; formula C9H11N2O12P2, charge -3; SMILES O=c1ccn([C@@H]2O[C@H](COP(=O)([O-])OP(=O)([O-])[O-])[C@@H](O)[C@H]2O)c(=O)[nH]1
- H(+) [hydron]: CHEBI:15378; formula H, charge 1; SMILES [H+]
Reaction SMILES (left to right): *O[C@H]1[C@@H](O)[C@H](N2C=C(CN[C@H]3C=C[C@H](O)[C@@H]3O)C3=C2N=C(N)NC3=O)O[C@@H]1COP(*)(=O)[O-].O=C1C=CN([C@@H]2O[C@H](COP(=O)([O-])OP(=O)([O-])O[C@H]3O[C@H](CO)[C@H](O)[C@H](O)[C@H]3O)[C@@H](O)[C@H]2O)C(=O)N1>>*O[C@H]1[C@@H](O)[C@H](N2C=C(CN[C@H]3C=C[C@H](O)[C@@H]3O[C@@H]3O[C@H](CO)[C@H](O)[C@H](O)[C@H]3O)C3=C2N=C(N)NC3=O)O[C@@H]1COP(*)(=O)[O-].O=C1C=CN([C@@H]2O[C@H](COP(=O)([O-])OP(=O)([O-])[O-])[C@@H](O)[C@H]2O)C(=O)N1.[H+]
Status: approved, chemically balanced.
Gene Ontology function: GO:0141125 tRNA-queuosine(34) galactosyltransferase activity

Enzymes curated in Swiss-Prot (4 proteins, 4 organisms):
- Homo sapiens (Human): QTGAL, Queuosine-tRNA galactosyltransferase (Q67FW5; physiological direction left-to-right; experimental; PMID:37992713)
- Rattus norvegicus (Rat): Qtgal, Queuosine-tRNA galactosyltransferase (Q6GV29; physiological direction left-to-right; experimental; PMID:37992713)
- Danio rerio (Zebrafish) (Brachydanio rerio): qtgal, Queuosine-tRNA galactosyltransferase (Q4V9J0; physiological direction left-to-right; by similarity)
- Mus musculus (Mouse): Qtgal, Queuosine-tRNA galactosyltransferase (Q3U129; physiological direction left-to-right; by similarity)

Literature: PMID:37992713
